Module: Pentose phosphate pathway, oxidative phase, glucose-6P => ribulose-5P
KEGG module M00006
Class: Pathway modules > Carbohydrate metabolism > Central carbohydrate metabolism

[Reaction steps]
1. beta-D-Glucose 6-phosphate => D-Glucono-1,5-lactone 6-phosphate. beta-D-Glucose 6-phosphate + NADP+ <=> D-Glucono-1,5-lactone 6-phosphate + NADPH + H+ (R02736, EC 1.1.1.363, 1.1.1.49); catalysed by glucose-6-phosphate 1-dehydrogenase (G6PD, zwf, K00036), hexose-6-phosphate dehydrogenase (H6PD, K13937). Genes: human G6PD, H6PD; budding yeast ZWF1; Arabidopsis G6PD4, G6PD3, G6PD5, G6PD2, G6PD1, G6PD6; E. coli zwf. Alternatively: beta-D-Glucose 6-phosphate + NAD+ <=> D-Glucono-1,5-lactone 6-phosphate + NADH + H+ (R10907, EC 1.1.1.363, 1.1.1.388); catalysed by glucose-6-phosphate 1-dehydrogenase (G6PD, zwf, K00036), NAD+ dependent glucose-6-phosphate dehydrogenase (azf, K19243). Genes: human G6PD; budding yeast ZWF1; Arabidopsis G6PD4, G6PD3, G6PD5, G6PD2, G6PD1, G6PD6; E. coli zwf.
2. D-Glucono-1,5-lactone 6-phosphate => 6-Phospho-D-gluconate. D-Glucono-1,5-lactone 6-phosphate + H2O <=> 6-Phospho-D-gluconate (R02035, EC 3.1.1.31); catalysed by 6-phosphogluconolactonase (PGLS, pgl, K01057), 6-phosphogluconolactonase (pgl, K07404), hexose-6-phosphate dehydrogenase (H6PD, K13937). Genes: human PGLS, H6PD; budding yeast SOL2, SOL4, SOL3, SOL1; Arabidopsis PGL1, PGL2, EMB2024, PGL4, PGL5; E. coli pgl.
3. 6-Phospho-D-gluconate => D-Ribulose 5-phosphate. 6-Phospho-D-gluconate + NADP+ <=> D-Ribulose 5-phosphate + CO2 + NADPH + H+ (R01528, EC 1.1.1.351, 1.1.1.44); catalysed by 6-phosphogluconate dehydrogenase (PGD, gnd, K00033). Genes: human PGD; budding yeast GND2, GND1; Arabidopsis AT1G64190, AT3G02360, AT5G41670; E. coli gnd. Alternatively: 6-Phospho-D-gluconate + NAD+ <=> D-Ribulose 5-phosphate + CO2 + NADH + H+ (R10221, EC 1.1.1.343, 1.1.1.351); catalysed by 6-phosphogluconate dehydrogenase (PGD, gnd, K00033). Genes: human PGD; budding yeast GND2, GND1; Arabidopsis AT1G64190, AT3G02360, AT5G41670; E. coli gnd.

[Required orthologs, block by block]
1. hexose-6-phosphate dehydrogenase (H6PD, K13937) or [[glucose-6-phosphate 1-dehydrogenase (G6PD, zwf, K00036) or NAD+ dependent glucose-6-phosphate dehydrogenase (azf, K19243)], then [6-phosphogluconolactonase (PGLS, pgl, K01057) or 6-phosphogluconolactonase (pgl, K07404)]]
2. 6-phosphogluconate dehydrogenase (PGD, gnd, K00033)

[Logical definition]
(K13937,((K00036,K19243) (K01057,K07404))) K00033

[Pathways]
Pentose phosphate pathway (map00030)
Metabolic pathways (map01100)
Microbial metabolism in diverse environments (map01120)
Carbon metabolism (map01200)

[References]
Salway JG and Asou Y (ed). [Metabolism at a Glance (2nd ed)] (In Japanese) Medical Sciences International (2000)
